Caption: Under radio/chemo-therapy conditions, PDI interacts with GRP78 to inhibit the degradation of AKT, and eventually activates the mTOR pathway and inhibits autophagy initiation. In parallel, radio/chemo-therapy mediates the transfer of PDI from the ER to mitochondria, and translocated PDI competes with LC3 to bind PHB2 on mitochondria to inhibit mitophagy.
Paper: Protein disulfide isomerase blocks the interaction of LC3II-PHB2 and promotes mTOR signaling to regulate autophagy and radio/chemo-sensitivity. Ruru Wang, et al. Cell Death Dis. 2022 Oct;13(10):851. PMC9537141, F8
Pathway figure: Schematic diagram to show the effect of PDI regulating autophagy in CRC
